EC 5.1.3.14, UDP-N-acetylglucosamine 2-epimerase (SABIO-RK enzyme)
Other names: UDP-N-acetyl-D-glucosamine 2-epimerase; UDP-N-acetylglucosamine 2'-epimerase; uridine diphosphoacetylglucosamine 2'-epimerase; uridine diphospho-N-acetylglucosamine 2'-epimerase; uridine diphosphate-N-acetylglucosamine-2'-epimerase
Class: Isomerases > Racemases and epimerases > Acting on carbohydrates and derivatives

Reactions measured:
- H2O + UDP-N-acetyl-D-glucosamine <-> UDP + N-Acetyl-D-mannosamine
- UDP-N-acetyl-D-glucosamine <-> UDP-N-acetyl-D-mannosamine
- UDP + N-Acetyl-D-mannosamine <-> H2O + UDP-N-acetyl-D-mannosamine